SynGO synapse annotation of Erbb4
GO-CAM causal activity model. Organism: Mus musculus.
Rationale: Loss of ErbB4 in cortical PV+ interneurons impairs their ability to form inhibitory terminals (Fig. 3c-e, g, h), suggesting that ErbB4 acts presynaptically to establish GABAergic synapses onto pyramidal neurons in the cortex. In addition, loss of ErbB4 in PV+ interneurons reduced the number of excitatory synapses they receive, indicating postsynaptic roles of ErbB4 in the control of excitatory synaptic inputs to PV+ cells.. Experimental description: The generation of mice used in this study has been previously described. Note: no information on species origin of constructs
Gene products: Erbb4

Annotated activities:
1. activity of Erbb4 [confocal microscopy, field potential recording, knockout: PMID 20393464]
   part of: synapse assembly (occurs in GABA-ergic synapse (part of neocortex)) [PMID 20393464]